TRNA-queuosine biosynthesis in Vibrio atlanticus (strain LGP32) (Vibrio splendidus (strain Mel32))

Class: tRNA modification

Member: S-adenosylmethionine:tRNA ribosyltransferase-isomerase, gene queA (VS_0598), UniProt B7VJR7, EC 2.4.99.17
  7-aminomethyl-7-carbaguanosine(34) in tRNA + S-adenosyl-L-methionine = epoxyqueuosine(34) in tRNA + adenine + L-methionine + 2 H(+) [RHEA:32155]
  Location: Cytoplasm
  Function: Transfers and isomerizes the ribose moiety from AdoMet to the 7-aminomethyl group of 7-deazaguanine (preQ1-tRNA) to give epoxyqueuosine (oQ-tRNA).
  Evidence for the pathway: by sequence model
Member: NADPH-dependent 7-cyano-7-deazaguanine reductase, gene queF (VS_2390), UniProt B7VIV4, EC 1.7.1.13
  7-aminomethyl-7-carbaguanine + 2 NADP(+) = 7-cyano-7-carbaguanine + 2 NADPH + 3 H(+) [RHEA:13409]
  Location: Cytoplasm
  Function: Catalyzes the NADPH-dependent reduction of 7-cyano-7-deazaguanine (preQ0) to 7-aminomethyl-7-deazaguanine (preQ1).
  Evidence for the pathway: by sequence model
Member: Queuine tRNA-ribosyltransferase, gene tgt (VS_0599), UniProt B7VJR8, EC 2.4.2.29
  7-aminomethyl-7-carbaguanine + guanosine(34) in tRNA = 7-aminomethyl-7-carbaguanosine(34) in tRNA + guanine [RHEA:24104]
  Cofactors: Zn(2+)
  Function: Catalyzes the base-exchange of a guanine (G) residue with the queuine precursor 7-aminomethyl-7-deazaguanine (PreQ1) at position 34 (anticodon wobble position) in tRNAs with GU(N) anticodons (tRNA-Asp, -Asn, -His and -Tyr). Catalysis occurs through a double-displacement mechanism. The nucleophile active site attacks the C1' of nucleotide 34 to detach the guanine base from the RNA, forming a covalent enzyme-RNA intermediate. The proton acceptor active site deprotonates the incoming PreQ1, allowing a nucleophilic attack on the C1' of the ribose to form the product. After dissociation, two additional enzymatic reactions on the tRNA convert PreQ1 to queuine (Q), resulting in the hypermodified nucleoside queuosine (7-(((4,5-cis-dihydroxy-2-cyclopenten-1-yl)amino)methyl)-7-deazaguanosine).
  Evidence for the pathway: by sequence model
